Pyruvate fermentation to lactate in Borreliella burgdorferi (strain ZS7) (Borrelia burgdorferi)

Class: Fermentation

Sub-pathway: (S)-lactate from pyruvate
Step 1 of 1: L-lactate dehydrogenase, gene ldh (BbuZS7_0087), UniProt B7J121, EC 1.1.1.27
  (S)-lactate + NAD(+) = pyruvate + NADH + H(+) [RHEA:23444]
  Regulation: Allosterically activated by fructose 1,6-bisphosphate (FBP).
  Location: Cytoplasm
  Function: Catalyzes the conversion of lactate to pyruvate.
  Evidence for the pathway: by sequence model
